Organism: Shigella sonnei (strain Ss046)

Member: Glucans biosynthesis protein C, gene mdoC (SSON_1060), UniProt Q3Z376, EC 2.1.-.-
  Location: Cell membrane; Multi-pass membrane protein
  Function: Necessary for the succinyl substitution of periplasmic glucans. Could catalyze the transfer of succinyl residues from the cytoplasmic side of the membrane to the nascent glucan backbones on the periplasmic side of the membrane.
  Evidence for the pathway: by sequence model
Member: Glucans biosynthesis protein D, gene mdoD (SSON_1718), UniProt Q3Z1F4
  Location: Periplasm
  Function: Probably involved in the control of the structural glucose backbone of osmoregulated periplasmic glucans (OPGs).
  Evidence for the pathway: by sequence model
Member: Glucans biosynthesis protein G, gene mdoG (SSON_1061), UniProt Q3Z375
  Location: Periplasm
  Function: Involved in the biosynthesis of osmoregulated periplasmic glucans (OPGs).
  Evidence for the pathway: by sequence model

Pathway: osmoregulated periplasmic glucan (OPG) biosynthesis (glycan metabolism) in Shigella sonnei (strain Ss046).
